A KEGG ortholog group

Functional classification
- KEGG Orthology (KO) > Brite Hierarchies > Protein families: metabolism > Protein kinases
- KEGG Orthology (KO) > Brite Hierarchies > Protein families: signaling and cellular processes > Two-component system
- Enzymes > 2. Transferases > 2.7  Transferring phosphorus-containing groups > 2.7.13  Protein-histidine kinases > 2.7.13.3  histidine kinase
- Protein kinases > Histidine kinases > OmpR family
- Two-component system > OmpR family > Unclassified

Name of this ortholog: two-component system, OmpR family, sensor kinase
KEGG ortholog K02484
EC: 2.7.13.3

Genes in model organisms
- Escherichia coli K-12 MG1655: hprS
- Mycobacterium tuberculosis H37Rv: Rv0600c, phoR, tcrY
- Pseudomonas aeruginosa PAO1: PA3206

Cross-references
- COG: COG0642
- GO: 0000155

References
- Yamamoto K et al. Functional characterization in vitro of all two-component signal transduction systems from Escherichia coli. J Biol Chem 280:1448-56 (2005) doi:10.1074/jbc.M410104200
